# miR-642a-3p
Type: microRNA
Organism: Homo sapiens
Identifier: URS00000E7139_9606

Targets:
- miR-642a-3p (microRNA) destabilizes SERPINE1 by post transcriptional regulation. PMID 39544420